Candidate Homo sapiens genes, from OCR of the figure and alias matching: SETDB1, MTOR, EIF4E, BCL2, HOTAIR, SOX2, NFKBIA, XIST, AKT2, STAT3, ATG7, BCL7C

Caption: Construction of lncRNA-related PPI networks linked to drug responsiveness in DLBCL. (A) HOTAIR, (B) GAS5, (C) XIST, (D) HOTAIR + GAS5. Pathway Studio online software was used.
Paper: Circulating long non-coding RNAs HOTAIR, Linc-p21, GAS5 and XIST expression profiles in diffuse large B-cell lymphoma: association with R-CHOP responsiveness. Mahmoud A. Senousy, et al. Sci Rep. 2021;11:2095. PMC7822898, F6
Pathway figure: Construction of lncRNA-related PPI networks linked to drug responsiveness in DLBCL
